Curated chemical-gene interactions, Comparative Toxicogenomics Database
Organism: organism not stated

The compound results in decreased activity of protein:
- NOS2 (PMID 15846226)

Interactions in context:
- the compound inhibits the reaction [[KNG1 protein modified form binds to and results in increased activity of BDKRB2 protein] which results in increased abundance of Calcium] (PMID 22554775)

Compound: N-((3-(aminomethyl)phenyl)methyl)ethanimidamide (MeSH C496401)
